enabled by hif1al Drer
Organism: Danio rerio
Type: Gene Ontology causal activity model
Gene products: hif1al

Activities:
1. activity of hif1al [direct assay: PMID 23034716]
   occurs in: nucleus [PMID 23034716]